methylglucoside
Mus musculus, Comparative Toxicogenomics Database, MeSH C027020

Interactions in context:
- RAB8A protein results in increased uptake of methylglucoside (PMID 19074526)
